Automatic matches of the figure's words to Homo sapiens gene names (unchecked): PTEN, MTOR, DEPTOR, MLST8, RICTOR, PDK1, TSC2, TSC1, RHEB, ULK1, EIF4E
Automatic matches of the figure's words to Mus musculus gene names (unchecked): Pten, Mtor, Deptor, Mlst8, Rictor, Pdk1, Tsc2, Tsc1, Rheb, Ulk1, Eif4e

Caption: mTOR signalling pathway. mTORC1 activates S6K and inhibits 4E-BP in response to extracellular (growth factors, amino acids, glucose and cellular conditions) and intracellular signals (PI3K, AKT, PDK1, TSC1/2, AMPK, Rheb and Rag GTPases), resulting in activation of protein synthesis and suppression of autophagy. mTORC2 regulates apoptosis by phosphorylation of Akt at Ser473 and SGK. Green arrows represent activation, whereas the red represent inhibition; the green P represents activation through phosphorylation, whereas the red P represents inhibition through phosphorylation. Broken red lines indicate indirect inhibition.
Paper: Chemical Inhibitors and microRNAs (miRNA) Targeting the Mammalian Target of Rapamycin (mTOR) Pathway: Potential for Novel Anticancer Therapeutics. Naif AlQurashi, et al. Int J Mol Sci. 2013 Feb;14(2):3874-3900. PMC3588076, F2
Pathway figure: mTOR signalling pathway
